EC 2.3.1.171: anthocyanin 6''-O-malonyltransferase

Other names: 3MaT
Class: Transferases (EC 2.-.-.-) > Acyltransferases (EC 2.3.-.-) > Transferring groups other than amino-acyl groups (EC 2.3.1.-)
Reaction catalysed:
- an anthocyanidin 3-O-beta-D-glucoside + malonyl-CoA = an anthocyanidin 3-O-(6-O-malonyl-beta-D-glucoside) + CoA
Rhea reactions: an anthocyanidin 3-O-beta-D-glucoside + malonyl-CoA = an anthocyanidin 3-O-(6-O-malonyl-beta-D-glucoside) + CoA (RHEA:16025)
Comments:
- Acts on pelargonidin 3-O-glucoside in dahlia (Dahlia variabilis), delphinidin 3-O-glucoside, and on cyanidin 3-O-glucoside in transgenic petunia (Petunia hybrida).

Swiss-Prot proteins (1 in 1 organisms):
- Dahlia pinnata (Pinnate dahlia) (Dahlia variabilis): 3MAT (Q8GSN8)
